NUCB1 (nucleobindin 1)
Signalling relations curated in SPIKE. Organism: Homo sapiens.

Upstream: ATM regulates (effect not stated) NUCB1 by phosphorylation [Matsuoka 2007, PMID 17525332]
Interacts with: CASP8 [PMID 18154733]; CASP6 [PMID 18154733]; GNAI2 (IP) [PMID 16189514]; PTGS2 (IP) [PMID 16189514]